MAGEB1 (Homo sapiens): relations recorded in Comparative Toxicogenomics Database
Pathway Commons computed the links between genes from records about chemicals. Many just mean that two genes share a chemical or a treatment in the cited papers.

MAGEB1 is affected by (+)-catechin [PMID 24763279]; CGP 52608 [PMID 28238834]; S-(1,2-dichlorovinyl)-L-cysteine [PMID 35811015]; aflatoxin B1 [PMID 27153756]; benzo[a]pyrene [PMID 27901495]; lipopolysaccharide [PMID 35811015]; valproic acid [PMID 25979313].
MAGEB1 is in a complex with RORA.